Pathway: L-valine biosynthesis
Organism: Buchnera aphidicola subsp. Cinara cedri (strain Cc)

Class: Amino-acid biosynthesis

Sub-pathway: L-valine from pyruvate
Step 3 of 4: Dihydroxy-acid dehydratase, gene ilvD (BCc_389), UniProt Q056W3, EC 4.2.1.9
  (2R)-2,3-dihydroxy-3-methylbutanoate => 3-methyl-2-oxobutanoate + H2O [RHEA:24809]
  (2R,3R)-2,3-dihydroxy-3-methylpentanoate => (S)-3-methyl-2-oxopentanoate + H2O [RHEA:27694]
  Cofactors: [2Fe-2S] cluster, Mg(2+)
  Evidence for the pathway: by sequence model
